Text mining of the figure suggests these Homo sapiens genes: SOCS1, GHR, BCL2L1, MTOR, SOCS2, STAT5B, PIK3CB, RAF1, PTPN6, LIFR, JAK1, MYC, STAT3, IL13, IL12RB2, CSF3R, TP53, MPL, BCL2, MCL1

Caption: Protein–protein interaction network of the top differentially expressed genes between the patient’s samples and the Ctrl cohort. Edges represent protein–protein associations. Confidence ≥0.700; maximum number of interactors ≤20. Edge confidence: high (0.700) and highest (0.900) (see https://string-db.org/cgi/network).
Paper: Venetoclax durable response in adult relapsed/refractory Philadelphia-negative acute lymphoblastic leukemia with JAK/STAT pathway alterations. Anna Ferrari, et al. Front Cell Dev Biol. 2023;11:1165308. PMC10242111, F4
Pathway figure: Venetoclax durable response in adult relapsed/refractory Philadelphia-negative acute lymphoblastic leukemia with JAK/STAT pathway alterations
